Pathway figure: Metabolic engineering of Vibrio natriegens for anaerobic succinate production
Paper: Metabolic engineering of Vibrio natriegens for anaerobic succinate production. Felix Thoma, et al. Microb Biotechnol. 2022 Jun;15(6):1671-1684. PMC9151343, F1
Candidate Homo sapiens genes, from OCR of the figure and alias matching: PTS, MAL, FH, HLA-DRB1, CS, CIT

Caption: Central metabolic pathways of V. natriegens. Enzymatic reactions (shown in blue boxes) are indicated as annotated in the KEGG database. Redox and energetic co‐factors of the reactions are highlighted in orange and green respectively. Prominent products of mixed acid fermentation are boxed. Colour coding: glycolysis, grey; acetate pathway, ochre; pyruvate‐derived fermentation products, red; TCA cycle, blue; glyoxylate pathway, turquoise and anaplerotic reactions, purple. Multiple enzymatic steps are indicated by a dashed line. Inactivated enzymes are framed in red. Abbreviations for metabolites: AC – acetate, AC‐CoA – acetyl‐coenzyme A, ACN – aconitate, AC‐P – acetylphosphate, aKG – α‐ketoglutarate, ALA – alanine, 1,3‐BPG – 1,3‐bisphosphoglycerate, CIT – citrate, DHAP – dihydroxyacetone phosphate, FOR – formate, FRC‐1,6‐BP – fructose‐1,6‐bisphosphate, FUM – fumarate, GLC – glucose, GLC‐6P ‐ glucose‐6‐phosphate, GLX – glyoxylate, ICT – isocitrate, LAC – lactate, MAL – malate, OAA – oxaloacetate, PEP – phosphoenolpyruvate, PYR – pyruvate, Qox/red – quinone/quinol, SUCC – succinate and SUCC‐CoA – succinyl‐coenzyme A; Abbreviations for enzymes: AckA – acetate kinase, Acn – aconitase, Acs – Acetyl‐CoA synthetase, aKGDHC – α‐ketoglutarate dehydrogenase complex, CS – citrate synthase, FH – fumarate hydratase, Frd – fumarate reductase, ICD – isocitrate dehydrogenase, Icl – isocitrate lyase, Mae – malic enzyme, Mdh – malate dehydrogenase, Mqo – malate:quinone oxidoreductase, MS – malate synthase, Odc – oxaloacetate decarboxylase, Pck – PEP carboxykinase, Pcx – PEP carboxylase, PDHC – pyruvate dehydrogenase complex, Pps – PEP synthase, Pta – phosphate acetyltransferase, Pts – phosphotransferase system, Pyk – pyruvate kinase, Sdh – succinate dehydrogenase and Suc – succinyl‐CoA synthetase.
